Organism: Homo sapiens

Subunits
Integrin alpha-6 (ITGA6, UniProt P23229). Integrin alpha-6/beta-1 is a receptor for laminin on platelets. Integrin alpha-6/beta-4 is a receptor for laminin in epithelial cells and it plays a critical structural role in the hemidesmosome.
Integrin beta-1 (ITGB1, UniProt P05556)

Enzyme or complex: ITGA6-ITGB1 complex